Organism: Homo sapiens
Source: Lambert2018, tfcat annot

Members (4):
DRGX, NEUROD6, NR5A1, PPARD

Category: DNA-Binding: sequence-specific;Other;TF Gene